Grik3 (MGI:MGI:95816)
Organism: Mus musculus
Type: Gene Ontology causal activity model

Annotated activities:
- Grik3 has glutamate-gated receptor activity [sequence orthology: GO_REF:0000008]
- Grik3 acts causally upstream of or within regulation of membrane potential [sequence orthology: GO_REF:0000008]
- Grik3 has protein binding; input Grik2 [physical interaction: PMID 15805114]
Other statements:
- Grik3 (located in plasma membrane) [direct assay: PMID 15805114]